Pathway: L-isoleucine biosynthesis
Organism: Tropheryma whipplei (strain TW08/27) (Whipple's bacillus)

Class: Amino-acid biosynthesis

Sub-pathway: L-isoleucine from 2-oxobutanoate
Step 2 of 4: Ketol-acid reductoisomerase (NADP(+)), gene ilvC (TW565), UniProt Q83HI9, EC 1.1.1.86
  (2R)-2,3-dihydroxy-3-methylbutanoate + NADP(+) = (2S)-2-acetolactate + NADPH + H(+) [RHEA:22068]
  (2R,3R)-2,3-dihydroxy-3-methylpentanoate + NADP(+) = (S)-2-ethyl-2-hydroxy-3-oxobutanoate + NADPH + H(+) [RHEA:13493]
  Cofactors: Mg(2+)
  Function: Involved in the biosynthesis of branched-chain amino acids (BCAA). Catalyzes an alkyl-migration followed by a ketol-acid reduction of (S)-2-acetolactate (S2AL) to yield (R)-2,3-dihydroxy-isovalerate. In the isomerase reaction, S2AL is rearranged via a Mg-dependent methyl migration to produce 3-hydroxy-3-methyl-2-ketobutyrate (HMKB). In the reductase reaction, this 2-ketoacid undergoes a metal-dependent reduction by NADPH to yield (R)-2,3-dihydroxy-isovalerate.
  Evidence for the pathway: by sequence model
Step 3 of 4: Dihydroxy-acid dehydratase, gene ilvD (TW568), UniProt Q83HI6, EC 4.2.1.9
  (2R)-2,3-dihydroxy-3-methylbutanoate => 3-methyl-2-oxobutanoate + H2O [RHEA:24809]
  (2R,3R)-2,3-dihydroxy-3-methylpentanoate => (S)-3-methyl-2-oxopentanoate + H2O [RHEA:27694]
  Cofactors: [2Fe-2S] cluster, Mg(2+)
  Evidence for the pathway: by sequence model
